Ortholog: F-type H+-transporting ATPase subunit epsilon
KEGG ortholog K02135
Symbol: ATPeF1E, ATP5E, ATP15

Pathways:
- Oxidative phosphorylation (map00190)
- Metabolic pathways (map01100)
- Thermogenesis (map04714)
- Alzheimer disease (map05010)
- Parkinson disease (map05012)
- Amyotrophic lateral sclerosis (map05014)
- Huntington disease (map05016)
- Prion disease (map05020)
- Pathways of neurodegeneration - multiple diseases (map05022)
- Chemical carcinogenesis - reactive oxygen species (map05208)
- Diabetic cardiomyopathy (map05415)

Modules:
- F-type ATPase, eukaryotes (M00158)

Diseases:
- ATP synthase deficiency (H01369)

Genes in model organisms:
- Homo sapiens (human): ATP5F1E
- Mus musculus (house mouse): Atp5f1e
- Drosophila melanogaster (fruit fly): ATPsynepsilonL, sun
- Caenorhabditis elegans (nematode): hpo-18, R05D3.6, ZC262.5
- Saccharomyces cerevisiae (budding yeast): ATP15
- Arabidopsis thaliana (thale cress): AT1G51650
- Rattus norvegicus (rat): 100361879, Atp5f1e
- Danio rerio (zebrafish): atp5f1e
- Schizosaccharomyces pombe (fission yeast): atp15
- Oryza sativa japonica (Japanese rice): 4345078

Cross-references:
- TC: 3.A.2.1

References:
- Tu Q et al. Cloning, characterization and mapping of the human ATP5E gene, identification of pseudogene ATP5EP1, and definition of the ATP5E motif. Biochem J 347 Pt 1:17-21 (2000) doi:10.1042/bj3470017
